MNXR155779: reaction in the MetaNetX namespace

Reaction: (S)-5-amino-3-oxohexanoate (MNXM1092487) + NADH (MNXM10) + NH4(+) (MNXM729302) = (3S,5S)-3,5-diaminohexanoate (MNXM1092788) + NAD(+) (MNXM8) + H2O (WATER)
Not balanced or not checked.
Compounds:
- (S)-5-amino-3-oxohexanoate (MNXM1092487; biggM:a53oh)
- NADH (MNXM10; chebi:57945), C21H27N7O14P2, charge -2, SMILES NC(=O)C1=CN([C@@H]2O[C@H](COP(=O)([O-])OP(=O)([O-])OC[C@H]3O[C@@H](N4C=NC5=C4N=CN=C5N)[C@H](O)[C@@H]3O)[C@@H](O)[C@H]2O)C=CC1
- NH4(+) (MNXM729302; chebi:28938), H4N, charge 1, SMILES [H][N+]([H])([H])[H]
- (3S,5S)-3,5-diaminohexanoate (MNXM1092788; biggM:dah35)
- NAD(+) (MNXM8; chebi:57540), C21H26N7O14P2, charge -1, SMILES NC(=O)C1=CC=C[N+]([C@@H]2O[C@H](COP(=O)([O-])OP(=O)([O-])OC[C@H]3O[C@@H](N4C=NC5=C4N=CN=C5N)[C@H](O)[C@@H]3O)[C@@H](O)[C@H]2O)=C1
- H2O (WATER; mnx:WATER), H2O, charge 0, SMILES [H]O[H]

The same reaction in each source database:
- BiGG DH35O: Nicotinamide adenine dinucleotide - reduced + Ammonium + (S)-5-amino-3-oxohexanoate = H2O H2O + Nicotinamide adenine dinucleotide + (3S,5S)-3,5-diaminohexanoate
